TREM2 activated by VLDL. (Human)
GO-CAM causal activity model. Organism: Homo sapiens.

Steps, upstream to downstream:
1. transmembrane signaling receptor activity, enabled by TREM2 [direct assay: PMID 30333625]
   input: TYROBP [PMID 29518356]
   occurs in: plasma membrane (part of microglial cell) [PMID 27477018]
   part of: cellular response to lipoprotein particle stimulus [PMID 27477018]
   small-molecule activator (+): very-low-density lipoprotein cholesterol (located in extracellular region)
   directly positively regulates (+) step 2 (TYROBP protein-macromolecule adaptor activity) [direct assay: PMID 29518356]

2. protein-macromolecule adaptor activity, enabled by TYROBP [direct assay: PMID 23459077]
   input: SYK [PMID 23459077]
   occurs in: plasma membrane (part of microglial cell) [PMID 23459077]
   part of: cellular response to amyloid-beta [PMID 23459077]
   directly positively regulates (+) step 3 (SYK protein tyrosine kinase activity) [direct assay: PMID 23459077]

3. protein tyrosine kinase activity, enabled by SYK [sequence similarity: GO_REF:0000024]
   occurs in: cytoplasm (part of microglial cell) [GO_REF:0000024]
   part of: cellular response to amyloid-beta [PMID 29518356]
Other statements:
- extracellular region

Gene products: SYK, TREM2, TYROBP